CPT1B (Homo sapiens): relations recorded in Recon X
These relations were computed from reaction records, so a cited paper may support only one of the underlying steps.

CPT1B catalyses a step that follows the step catalysed by AACS [PMID 44, 3955080, 7551818, 7977144, 8214594, 8491807 and 31 more]; AANAT [PMID 44, 3955080, 7551818, 7977144, 8214594, 8491807 and 32 more]; ABCD1 [PMID 1988962, 17039367, 18854420]; ACACA [PMID 12651823, 18192268]; ACACB [PMID 12651823, 18192268]; ACAT2 [PMID 44, 3955080, 7551818, 7977144, 8214594, 8491807 and 30 more]; ACOT12 [PMID 44, 3955080, 6109001, 7551818, 7977144, 8214594 and 32 more]; ACOT6 [PMID 44, 1988962, 3955080, 7551818, 7977144, 8214594 and 40 more]; ACP2 [PMID 44, 3741411, 3955080, 6884990, 7551818, 7977144 and 34 more]; ACP3 [PMID 44, 3741411, 3955080, 6884990, 7551818, 7977144 and 34 more]; ACP5 [PMID 44, 3741411, 3955080, 6884990, 7551818, 7977144 and 34 more]; ACP6 [PMID 44, 3741411, 3955080, 6884990, 7551818, 7977144 and 34 more]; ACSL1 [PMID 44, 1531127, 1988962, 3955080, 7551818, 7977144 and 41 more]; ACSL3 [PMID 44, 1531127, 1988962, 3955080, 7551818, 7977144 and 42 more]; ACSL4 [PMID 44, 1988962, 3955080, 7551818, 7977144, 8214594 and 38 more]; ACSL5 [PMID 1531127, 1988962, 9344464, 9691089, 10548543, 11356169 and 6 more]; ACSS2 [PMID 10843999, 12623130, 20056909]; AGPAT1 [PMID 44, 838734, 3955080, 7551818, 7977144, 8214594 and 30 more]; AGPAT2 [PMID 44, 3955080, 7551818, 7977144, 8214594, 8491807 and 29 more]; AGPAT4 [PMID 44, 3955080, 6361812, 7551818, 7977144, 8132483 and 32 more]; AGPAT5 [PMID 44, 3955080, 7551818, 7977144, 8214594, 8491807 and 29 more]; ALDH1A3 [PMID 44, 3955080, 6884990, 7551818, 7977144, 8214594 and 30 more]; ALDH3A1 [PMID 44, 3955080, 6884990, 7551818, 7977144, 8214594 and 30 more]; ALDH3B1 [PMID 44, 3955080, 6884990, 7551818, 7977144, 8214594 and 30 more]; ALDH3B2 [PMID 44, 3955080, 6884990, 7551818, 7977144, 8214594 and 30 more].
CPT1B catalyses a step that follows the step catalysed by ALPG [PMID 44, 3741411, 3955080, 6884990, 7551818, 7977144 and 34 more]; ALPI [PMID 44, 3741411, 3955080, 6884990, 7551818, 7977144 and 34 more]; ALPL [PMID 44, 3741411, 3955080, 6884990, 7551818, 7977144 and 34 more]; ALPP [PMID 44, 3741411, 3955080, 6884990, 7551818, 7977144 and 34 more]; BAAT [PMID 44, 1988962, 3955080, 7551818, 7977144, 8214594 and 43 more]; BBOX1 [PMID 44, 1988962, 3955080, 7551818, 7977144, 8214594 and 32 more]; CHAT [PMID 44, 3955080, 7551818, 7977144, 8214594, 8491807 and 30 more]; COASY [PMID 44, 3955080, 7551818, 7977144, 8214594, 8491807 and 30 more]; CPT1A [PMID 44, 1988962, 3955080, 7551818, 7977144, 8214594 and 33 more]; CPT1C [PMID 44, 1988962, 3955080, 7551818, 7977144, 8214594 and 31 more]; CPT2 [PMID 44, 1528846, 1988962, 3955080, 7551818, 7977144 and 32 more]; DBI [PMID 44, 7977144, 8001684, 8214594, 8491807, 8496747 and 11 more]; DGAT1 [PMID 44, 3955080, 7551818, 7977144, 8214594, 8491807 and 30 more]; DGAT2 [PMID 44, 3955080, 7551818, 7977144, 8214594, 8491807 and 30 more]; EGFR [PMID 6361812, 8132483, 14598172, 18175080, 20591710]; ELOVL2 [PMID 6361812, 8132483, 9344464, 12371743, 14598172, 18175080 and 1 more]; ELOVL4 [PMID 44, 3955080, 7551818, 7977144, 8214594, 8491807 and 32 more]; ELOVL5 [PMID 6361812, 8132483, 9344464, 10970790, 14598172, 18175080 and 1 more]; ELOVL6 [PMID 6361812, 8132483, 9344464, 11567032, 14598172, 18175080 and 1 more]; ENPP1 [PMID 44, 3741411, 3955080, 6884990, 7551818, 7977144 and 34 more]; ESCO1 [PMID 6361812, 8132483, 14598172, 18175080, 20591710]; ESCO2 [PMID 6361812, 8132483, 14598172, 18175080, 20591710]; FADS1 [PMID 1988962]; FADS2; FASN [PMID 44, 1988962, 2669958, 3955080, 7551818, 7567999 and 34 more].
CPT1B catalyses a step that follows the step catalysed by GNPAT [PMID 44, 3955080, 7551818, 7977144, 8214594, 8491807 and 31 more]; GNPNAT1 [PMID 44, 3955080, 7551818, 7977144, 8214594, 8491807 and 29 more]; GPAT4 [PMID 44, 3955080, 7551818, 7977144, 8214594, 8491807 and 29 more]; GPD2 [PMID 44, 1924964, 2009071, 2884217, 3955080, 7341659 and 34 more]; HIBCH [PMID 44, 3955080, 7551818, 7977144, 8214594, 8491807 and 31 more]; HMGCR [PMID 44, 3955080, 6833883, 7551818, 7977144, 8214594 and 33 more]; HMGCS1 [PMID 44, 1358203, 3955080, 7551818, 7913309, 7977144 and 31 more]; HMGCS2 [PMID 44, 1358203, 3955080, 7551818, 7893153, 7977144 and 31 more]; HYAL3 [PMID 6361812, 8132483, 14598172, 18175080, 20591710]; IDH1 [PMID 44, 1735445, 1988962, 2355017, 3955080, 6361812 and 34 more]; IDH2 [PMID 44, 1735445, 1988962, 2355017, 3955080, 6361812 and 34 more]; LEFTY1 [PMID 44, 438652, 3955080, 6173037, 7551818, 7977144 and 33 more]; LPGAT1 [PMID 6361812, 8132483, 14598172, 18175080, 20591710]; MBOAT2 [PMID 6361812, 8132483, 9344464, 14598172, 18175080, 20591710]; MBOAT7 [PMID 6361812, 8132483, 9344464, 14598172, 18175080, 20591710]; MLYCD [PMID 12123667, 12955715, 20056909]; MOGAT1 [PMID 44, 3955080, 7551818, 7977144, 8214594, 8491807 and 29 more]; MOGAT2 [PMID 44, 3955080, 7551818, 7977144, 8214594, 8491807 and 29 more]; NUDT12 [PMID 44, 3741411, 3955080, 6884990, 7551818, 7977144 and 34 more]; OXSM [PMID 6361812, 8132483, 14598172, 18175080, 20591710]; PIGW [PMID 44, 3955080, 7551818, 7977144, 8214594, 8491807 and 29 more]; PNP [PMID 6087295, 9305963, 15748706]; PNPLA3 [PMID 6361812, 8132483, 14598172, 18175080, 20591710]; PYCR1 [PMID 44, 438652, 3955080, 6173037, 7551818, 7977144 and 33 more]; PYCR2 [PMID 44, 438652, 3955080, 6173037, 7551818, 7977144 and 33 more].
CPT1B catalyses a step that follows the step catalysed by PYCR3 [PMID 44, 438652, 3955080, 6173037, 7551818, 7977144 and 33 more]; RPL14 [PMID 10479480]; RRM1 [PMID 1988962, 15907797, 17530838, 18286258]; RRM2 [PMID 1988962, 15907797, 17530838, 18286258]; RRM2B [PMID 1988962, 15907797, 17530838, 18286258]; SAT1 [PMID 44, 3955080, 7551818, 7873553, 7977144, 8214594 and 31 more]; SAT2 [PMID 44, 3955080, 7551818, 7977144, 8214594, 8491807 and 30 more]; SCD [PMID 1988962, 14967823]; SLC22A5 [PMID 44, 1988962, 3955080, 7551818, 7977144, 8214594 and 33 more]; SLC25A16 [PMID 44, 3955080, 7551818, 7977144, 8214594, 8491807 and 29 more]; SLC25A20 [PMID 44, 1988962, 3955080, 7551818, 7977144, 8214594 and 39 more]; SLC27A2 [PMID 44, 3955080, 7551818, 7977144, 8214594, 8491807 and 34 more]; SLC27A3 [PMID 16357361, 16868315, 17495600, 17901542]; SLC27A4 [PMID 9, 2009, 1988962, 10518211, 12856180, 16357361 and 4 more]; SLC27A5 [PMID 16357361, 16868315, 17495600, 17901542]; SLC27A6 [PMID 16357361, 16868315, 17495600, 17901542]; SLC33A1 [PMID 44, 3955080, 6361812, 7551818, 7977144, 8132483 and 31 more]; SOAT1 [PMID 44, 3955080, 7551818, 7977144, 8214594, 8407899 and 33 more]; SOAT2 [PMID 44, 3955080, 7551818, 7977144, 8214594, 8491807 and 30 more]; SPTLC1 [PMID 44, 3955080, 7551818, 7977144, 8214594, 8491807 and 30 more]; SPTLC2 [PMID 44, 3955080, 7551818, 7977144, 8214594, 8491807 and 30 more]; TAFAZZIN [PMID 6361812, 8132483, 14598172, 18175080, 20591710].
CPT1B catalyses a step that precedes the step catalysed by AACS [PMID 44, 1988962, 3955080, 7061490, 7551818, 7977144 and 42 more]; ACAT2 [PMID 44, 1988962, 3955080, 7551818, 7977144, 8214594 and 32 more]; ACLY [PMID 44, 1371749, 1988962, 2295639, 3955080, 7551818 and 46 more]; ACOT12 [PMID 44, 238571, 1988962, 2901103, 3955080, 7551818 and 34 more]; ACOT6 [PMID 44, 1988962, 3955080, 7551818, 7977144, 8214594 and 40 more]; ACP2 [PMID 44, 1988962, 3741411, 3955080, 6884990, 7551818 and 36 more]; ACP3 [PMID 44, 1988962, 3741411, 3955080, 6884990, 7551818 and 36 more]; ACP5 [PMID 44, 1988962, 3741411, 3955080, 6884990, 7551818 and 36 more]; ACP6 [PMID 44, 1988962, 3741411, 3955080, 6884990, 7551818 and 36 more]; ACSBG2 [PMID 44, 1988962, 3955080, 7551818, 7977144, 8214594 and 42 more]; ACSL1 [PMID 44, 1531127, 1988962, 3955080, 7551818, 7977144 and 42 more]; ACSL3 [PMID 44, 1531127, 1988962, 3955080, 7551818, 7977144 and 46 more]; ACSL4 [PMID 44, 1988962, 3955080, 7551818, 7977144, 8214594 and 42 more]; ACSL5 [PMID 44, 1531127, 1988962, 3955080, 7551818, 7977144 and 41 more]; ACSS2 [PMID 44, 1988962, 3955080, 7551818, 7977144, 8214594 and 39 more]; AGPAT4 [PMID 44, 3955080, 6361812, 7551818, 7977144, 8132483 and 31 more]; ALDH1A3 [PMID 44, 1988962, 3955080, 6884990, 7551818, 7977144 and 32 more]; ALDH3A1 [PMID 44, 1988962, 3955080, 6884990, 7551818, 7977144 and 33 more]; ALDH3B1 [PMID 44, 1988962, 3955080, 6884990, 7551818, 7977144 and 33 more]; ALDH3B2 [PMID 44, 1988962, 3955080, 6884990, 7551818, 7977144 and 33 more]; ALPG [PMID 44, 1988962, 3741411, 3955080, 6884990, 7551818 and 36 more]; ALPI [PMID 44, 1988962, 3741411, 3955080, 6884990, 7551818 and 36 more]; ALPL [PMID 44, 1988962, 3741411, 3955080, 6884990, 7551818 and 36 more]; ALPP [PMID 44, 1988962, 3741411, 3955080, 6884990, 7551818 and 36 more]; BAAT [PMID 44, 1988962, 3955080, 7551818, 7977144, 8214594 and 42 more].
CPT1B catalyses a step that precedes the step catalysed by CHAT [PMID 44, 1988962, 3955080, 7551818, 7977144, 8214594 and 31 more]; CPT1A [PMID 44, 1988962, 3955080, 7551818, 7977144, 8214594 and 32 more]; CPT1C [PMID 44, 1988962, 3955080, 7551818, 7977144, 8214594 and 31 more]; CPT2 [PMID 44, 1528846, 1988962, 3955080, 7551818, 7977144 and 32 more]; DBI [PMID 44, 7977144, 8001684, 8930414, 11859412, 14518824 and 6 more]; EGFR [PMID 44, 3955080, 6361812, 7551818, 7977144, 8132483 and 31 more]; ELOVL2 [PMID 44, 3955080, 6361812, 7551818, 7977144, 8132483 and 31 more]; ELOVL4 [PMID 11138005, 12651823, 15189125, 18192268]; ELOVL5 [PMID 44, 3955080, 6361812, 7551818, 7977144, 8132483 and 31 more]; ELOVL6 [PMID 44, 3955080, 6361812, 7551818, 7977144, 8132483 and 31 more]; ENPP1 [PMID 44, 1988962, 3741411, 3955080, 6884990, 7551818 and 36 more]; ESCO1 [PMID 44, 3955080, 6361812, 7551818, 7977144, 8132483 and 31 more]; ESCO2 [PMID 44, 3955080, 6361812, 7551818, 7977144, 8132483 and 31 more]; FASN [PMID 44, 1988962, 2669958, 3955080, 7551818, 7977144 and 33 more]; GLYCTK [PMID 44, 1988962, 3955080, 4561013, 7551818, 7977144 and 32 more]; GPD2 [PMID 44, 1924964, 1988962, 2009071, 2884217, 3955080 and 35 more]; GUK1 [PMID 15748706]; HYAL3 [PMID 44, 3955080, 6361812, 7551818, 7977144, 8132483 and 31 more]; IDH1 [PMID 44, 1735445, 1988962, 2355017, 3955080, 6361812 and 34 more]; IDH2 [PMID 44, 1735445, 1988962, 2355017, 3955080, 6361812 and 34 more]; LEFTY1 [PMID 44, 438652, 1988962, 3955080, 6173037, 7551818 and 35 more]; LPGAT1 [PMID 44, 3955080, 6361812, 7551818, 7977144, 8132483 and 31 more]; MBOAT2 [PMID 44, 3955080, 6361812, 7551818, 7977144, 8132483 and 31 more]; MBOAT7 [PMID 44, 3955080, 6361812, 7551818, 7977144, 8132483 and 31 more]; MLYCD [PMID 12651823, 18192268].
CPT1B catalyses a step that precedes the step catalysed by NUDT12 [PMID 44, 1988962, 3741411, 3955080, 6884990, 7551818 and 36 more]; OXSM [PMID 44, 3955080, 6361812, 7551818, 7977144, 8132483 and 31 more]; PNPLA3 [PMID 44, 3955080, 6361812, 7551818, 7977144, 8132483 and 31 more]; PYCR1 [PMID 44, 438652, 1988962, 3955080, 6173037, 7551818 and 35 more]; PYCR2 [PMID 44, 438652, 1988962, 3955080, 6173037, 7551818 and 35 more]; PYCR3 [PMID 44, 438652, 1988962, 3955080, 6173037, 7551818 and 35 more]; SLC22A4 [PMID 44, 3955080, 7551818, 7977144, 8214594, 8491807 and 29 more]; SLC22A5 [PMID 44, 3955080, 7551818, 7977144, 8214594, 8491807 and 31 more]; SLC25A16 [PMID 44, 1988962, 3955080, 7551818, 7977144, 8214594 and 41 more]; SLC25A20 [PMID 1988962, 8214594, 8491807, 8496747, 9344464, 9399886 and 11 more]; SLC27A2 [PMID 44, 1988962, 3955080, 7551818, 7977144, 8214594 and 48 more]; SLC27A3 [PMID 44, 1988962, 3955080, 7551818, 7977144, 8214594 and 34 more]; SLC27A4 [PMID 9, 44, 2009, 1988962, 3955080, 7551818 and 41 more]; SLC27A5 [PMID 44, 1988962, 3955080, 7551818, 7977144, 8214594 and 44 more]; SLC27A6 [PMID 44, 1988962, 3955080, 7551818, 7977144, 8214594 and 34 more]; SLC33A1 [PMID 44, 3955080, 6361812, 7551818, 7977144, 8132483 and 31 more]; TAFAZZIN [PMID 44, 3955080, 6361812, 7551818, 7977144, 8132483 and 31 more].
CPT1B controls consumption of (15Z)-tetracosenoyl-CoA; (4Z,7Z,10Z,13Z,16Z)-docosapentaenoyl-CoA; (4Z,7Z,10Z,13Z,16Z,19Z)-docosahexaenoyl-CoA [PMID 1988962]; (5Z,8Z,11Z,14Z,17Z)-icosapentaenoyl-CoA; (6Z,9Z,12Z,15Z)-octadecatetraenoyl-CoA; (6Z,9Z,12Z,15Z,18Z)-tetracosapentaenoyl-CoA; (7Z,10Z,13Z,16Z,19Z)-docosapentaenoyl-CoA; (9Z,12Z,15Z,18Z)-tetracosatetraenoyl-CoA; (9Z,12Z,15Z,18Z,21Z)-Tetracosaheptaenoyl-CoA; (E)-hexadec-2-enoyl-CoA(4-); (R)-3-hydroxybutanoyl-CoA(4-) [PMID 17442642]; (R)-carnitine [PMID 44, 1988962, 3955080, 7551818, 7977144, 8214594 and 31 more]; (S)-3-hydroxydecanoyl-CoA [PMID 44]; (S)-3-hydroxylauroyl-CoA [PMID 44]; (S)-3-hydroxyoctadecanoyl-CoA [PMID 7977144]; (S)-3-hydroxypalmitoyl-CoA [PMID 44]; (S)-3-hydroxytetradecanoyl-CoA; 2'-deoxyguanosine [PMID 15748706]; 2-methylcrotonoyl-CoA(4-) [PMID 8930414, 14518824]; 3-hydroxydecanoylcarnitine [PMID 44]; 3-hydroxydodecanoylcarnitine [PMID 44]; 3-hydroxyhexadecanoylcarnitine [PMID 44]; 3-hydroxyisovaleryl-CoA; O-butanoylcarnitine [PMID 18175080, 20591710]; O-octanoyl-L-carnitine [PMID 20413428, 21083904].
CPT1B controls consumption of adipoyl-CoA; all-cis-icosa-8,11,14-trienoyl-CoA; alpha-linolenoyl-CoA; arachidonoyl-CoA(4-) [PMID 1988962]; butyryl-CoA(4-) [PMID 18175080, 20591710]; coenzyme A(4-) [PMID 44, 3955080, 7551818, 7977144, 8214594, 8491807 and 29 more]; decanoyl-CoA(4-) [PMID 18075239, 18767270]; gamma-linolenoyl-CoA(4-); glutaryl-CoA(5-) [PMID 16602100]; hexacosanoyl-CoA; icosanoyl-CoA; isovaleryl-CoA(4-) [PMID 20591710, 20807522]; lauroyl-CoA(4-) [PMID 3955080, 9498103, 12828998]; malonyl-CoA(5-) [PMID 12651823, 18192268]; myristoyl-CoA(4-) [PMID 12403251, 15653102, 19137688]; octanoyl-CoA(4-) [PMID 20413428, 21083904]; palmitoyl-CoA(4-) [PMID 1988962, 9344464, 9691089, 11356169, 11790793, 14517221 and 2 more]; propionyl-CoA(4-) [PMID 20056909]; stearoyl-CoA(4-) [PMID 1988962]; succinyl-CoA(5-) [PMID 15060085]; tetracosanoyl-CoA; trans-2-octadecenoyl-CoA; trans-dodec-2-enoyl-CoA(4-) [PMID 18678604]; trans-oct-2-enoyl-CoA.
CPT1B controls production of (2E)-hexadecenoylcarnitine; (9E)-octadec-9-enoylcarnitine; (R)-3-hydroxybutanoyl-CoA(4-) [PMID 17442642]; (R)-carnitine [PMID 44, 3955080, 7551818, 7977144, 8214594, 8491807 and 29 more]; (S)-3-hydroxydecanoyl-CoA [PMID 44]; (S)-3-hydroxylauroyl-CoA [PMID 44]; (S)-3-hydroxyoctadecanoyl-CoA [PMID 7977144]; (S)-3-hydroxypalmitoyl-CoA [PMID 44]; (S)-3-hydroxytetradecanoyl-CoA; 2'-deoxyguanosine 5'-monophosphate(2-) [PMID 15748706]; 2-methylcrotonoyl-CoA(4-) [PMID 8930414, 14518824]; 3-hydroxydecanoylcarnitine [PMID 44]; 3-hydroxydodecanoylcarnitine [PMID 44]; 3-hydroxyhexadecanoylcarnitine [PMID 44]; 3-hydroxyisovaleryl-CoA; Alpha-Linolenyl carnitine; Cervonyl carnitine [PMID 1988962]; Hexacosanoyl Carnitine; Nervonyl carnitine; O-butanoylcarnitine [PMID 18175080, 20591710]; O-heptadecanoylcarnitine [PMID 1988962]; O-octanoyl-L-carnitine [PMID 20413428, 21083904]; O-palmitoyl-L-carnitine [PMID 1988962, 9344464, 9691089, 11356169, 11790793, 14517221 and 2 more]; Stearidonyl carnitine; Timnodonyl carnitine.
CPT1B controls production of adipoyl-CoA; butyryl-CoA(4-) [PMID 18175080, 20591710]; coenzyme A(4-) [PMID 44, 1988962, 3955080, 7551818, 7977144, 8214594 and 37 more]; decanoyl-CoA(4-) [PMID 18075239, 18767270]; dihomo-gamma-linolenyl carnitine; gamma-Linolenyl carnitine; glutaryl-CoA(5-) [PMID 16602100]; isovaleryl-CoA(4-) [PMID 20591710, 20807522]; lauroyl-CoA(4-) [PMID 3955080, 9498103, 12828998]; malonyl-CoA(5-) [PMID 12651823, 18192268]; myristoyl-CoA(4-) [PMID 12403251, 15653102, 19137688]; octanoyl-CoA(4-) [PMID 20413428, 21083904]; stearoylcarnitine [PMID 1988962]; succinyl-CoA(5-) [PMID 15060085]; tetracosatetraenoyl carnitine; trans-dodec-2-enoyl-CoA(4-) [PMID 18678604]; trans-oct-2-enoyl-CoA.